Pathway figure: Rewired signal pathways by deregulated Myc in cancer and its related components available for synthetic lethality
Paper: Alternative approaches to target Myc for cancer treatment. Chen Wang, et al. Signal Transduct Target Ther. 2021;6:117. PMC7946937, F4
Text mining of the figure suggests these Homo sapiens genes: XBP1, CDK1, PRKDC, BUD31

Caption: Rewired signal pathways by deregulated Myc in cancer and its related components available for synthetic lethality. Input signals, including pro-stability signals from CAMKIIγ or Aurora B kinase, pro-expression signals from IRE1α–XBP1s pathway, and gross genetic changes of Myc, lead to the deregulation of Myc. Multiple pathways, including cell cycle progression, DNA repair, ER stress response, mRNA processing, metabolism, and transcription, were rewired by the output signal from oncogenic Myc to meet its oncogenic needs. Among these Myc-educated signal pathways, some related components indicated here have been verified as synthetic lethal partners of oncogenic Myc
